Relations of Homo sapiens HMGN1P8 in Comparative Toxicogenomics Database, through Pathway Commons

HMGN1P8 is affected by birabresib [PMID 35486664].